Relations of Homo sapiens CD52 in Comparative Toxicogenomics Database, through Pathway Commons
Gene-to-gene relations here were derived automatically, often by joining two papers through a shared chemical. They need not mean that one gene acts on the other.

CD52 has its expression controlled by NOG [PMID 27188386]; TP53 [PMID 15016801].
CD52 is affected by 5-aza-2'-deoxycytidine [PMID 23300844]; 5-fluorouracil [PMID 16584549]; Arsenic Trioxide [PMID 10673743, 15761015, 15894607, 19128835]; aflatoxin B1 [PMID 27153756]; all-trans-retinoic acid [PMID 10673743, 12393392, 15894607, 21934132, 33167477]; benzo[a]pyrene [PMID 27901495]; beta-naphthoflavone [PMID 32858204]; bisphenol A [PMID 31601247]; cadmium atom [PMID 35301059]; cisplatin [PMID 23300844]; cyclosporin A [PMID 33631201]; disodium selenite [PMID 18175754]; diuron [PMID 35967413]; dorsomorphin [PMID 27188386]; entinostat [PMID 27188386]; hydrogen peroxide [PMID 15761015]; isotretinoin [PMID 20436886]; methylmercury chloride [PMID 28001369]; nickel atom [PMID 24768652, 25583101]; ozone [PMID 35430440]; panobinostat [PMID 26272509, 27188386]; pentanal [PMID 26079696]; perfluorooctanoic acid [PMID 36326898, 37738295]; propanal [PMID 26079696]; silicon dioxide [PMID 23806026].
CD52 is affected by valproic acid [PMID 28001369, 29154799]; vorinostat [PMID 27188386].